ZDB-PUB-171109-4_Lurap1
GO-CAM causal activity model. Organism: Danio rerio.
Gene products: lurap1

Activities:
1. activity of lurap1 [PMID 29116181]
   is causally upstream of or within regulation of convergent extension involved in gastrulation [PMID 29116181]